ADE2 (SGD:S000005654)
Organism: Saccharomyces cerevisiae S288C
Type: Gene Ontology causal activity model

Annotated activities:
- ADE2 acts in purine nucleobase metabolic process [mutant phenotype: PMID 8939809]
- ADE2 has phosphoribosylaminoimidazole carboxylase activity [mutant phenotype: PMID 5767024]
Other statements:
- ADE2 (located in cytoplasm) [high throughput direct assay: PMID 14562095]